Main calcium signaling pathways through Ca2+ channels and transporters involved in the regulation of calcium homeostasis in mammalian cells
Calcium Permeable Channels in Cancer Hallmarks. Sendoa Tajada, et al. Front Pharmacol. 2020;11:968. PMC7358640, F1

Schematic representation of the main calcium signaling pathways through Ca2+ channels and transporters involved in the regulation of calcium homeostasis in mammalian cells. The calcium influx pathway from the extracellular space is mediated by the combined action of the voltage gated calcium channels (VGCCs), the store-operated calcium channels (SOCCs) and associated proteins (STIM) and the transient receptor potential (TRPs) Ca2+ permeable channels. The calcium release pathway from the endoplasmic reticulum (ER) and mitochondria is mediated by the inositol triphosphate receptors (IP3R) and the mitochondrial Na+/Ca2+ exchanger (NCLX), respectively. Furthermore, the sarcoplasmic reticulum Ca2+-ATPase (SERCA) and the mitochondrial Ca2+ uniporter (MCU) are the responsible for the free cytoplasmic Ca2+ sequestration into organelles. Finally, the Ca2+ extrusion pathway from the cytoplasm is regulated by the plasma membrane Ca2+ATPase (PMCA1) and the Na+/Ca2+ exchanger (NCX).

Automatic matches of the figure's words to Homo sapiens gene names (unchecked): TRPC1, TRPM6, TRPM7, TRPC3, TRPM8, TRPC4, TRPC6, TRPV4, TRPV6, STIM1, ORAI1, ORAI3, STIM2, MCU, CA11, SAMD9L
